bcor (ZFIN:ZDB-GENE-040408-1)
GO-CAM causal activity model. Organism: Danio rerio.

Annotated activities:
- bcor acts causally upstream of or within retina morphogenesis in camera-type eye [PMID 23669349]
- bcor acts causally upstream of or within neural tube development [PMID 15004558]
- bcor acts causally upstream of or within camera-type eye development [PMID 15004558]
- bcor acts causally upstream of or within negative regulation of intrinsic apoptotic signaling pathway by p53 class mediator [PMID 23669349]
- bcor acts causally upstream of or within regulation of DNA-templated transcription [PMID 15004558]
- bcor has transcription corepressor activity [PMID 15004558]